actin-related protein 7, plant
KEGG ortholog K16615
Symbol: PARP7

Functional classification:
- KEGG Orthology (KO) > Brite Hierarchies > Protein families: signaling and cellular processes > Cytoskeleton proteins
- Cytoskeleton proteins > Eukaryotic cytoskeleton proteins > Actin filaments / Microfilaments > Actins > Actin-related proteins

Genes in model organisms:
- Arabidopsis thaliana (thale cress): ARP7
- Oryza sativa japonica (Japanese rice): ARP7

References:
- Kandasamy MK et al. Arabidopsis ARP7 is an essential actin-related protein required for normal embryogenesis, plant architecture, and floral organ abscission. Plant Physiol 138:2019-32 (2005) PMID:16040647
